MNXR174771: monosaccharide-transporting ATPase

Reaction: H(+) (MNXM1) [side 1] + ADP (MNXM40333) [side 1] + alpha-D-talopyranose (MNXM57097) [side 1] + phosphate (MNXM9) [side 1] = ATP (MNXM3) [side 1] + alpha-D-talopyranose (MNXM57097) [side 2] + H2O (WATER) [side 1]
Mass and charge balanced. Transport between compartments.
Compounds:
- H(+) (MNXM1; mnx:PROTON), H, charge 1, SMILES [H+]
- ADP (MNXM40333; chebi:456216), C10H12N5O10P2, charge -3, SMILES NC1=NC=NC2=C1N=CN2[C@@H]1O[C@H](COP(=O)([O-])OP(=O)([O-])[O-])[C@@H](O)[C@H]1O
- alpha-D-talopyranose (MNXM57097; chebi:141392), C6H12O6, charge 0, SMILES OC[C@H]1O[C@H](O)[C@@H](O)[C@@H](O)[C@H]1O
- phosphate (MNXM9; chebi:43474), HO4P, charge -2, SMILES [H]OP(=O)([O-])[O-]
- ATP (MNXM3; chebi:30616), C10H12N5O13P3, charge -4, SMILES NC1=NC=NC2=C1N=CN2[C@@H]1O[C@H](COP(=O)([O-])OP(=O)([O-])OP(=O)([O-])[O-])[C@@H](O)[C@H]1O
- H2O (WATER; mnx:WATER), H2O, charge 0, SMILES [H]O[H]
EC numbers: 3.6.3.17 (Transferred entry: 7.5.2.8)

The same reaction in each source database:
- ModelSEED rxn18451 (monosaccharide-transporting ATPase; 3.6.3.17-RXN.ce.metaexp.D-TALOSE_D-TALOSE; ATP phosphohydrolase (monosaccharide-importing)): H2O [inside] + ATP [inside] + alpha-D-talose [outside] = ADP [inside] + Phosphate [inside] + H+ [inside] + alpha-D-talose [inside]
